Hippo signaling pathway and therapeutic targets
Divergent roles of the Hippo pathway in the pathogenesis of idiopathic pulmonary fibrosis: tissue homeostasis and fibrosis. Ryusuke Kizawa, et al. Inflamm Regen. 2023;43(3):45. PMC10512581, F1

The Hippo signaling pathway and therapeutic targets. The Hippo signaling pathway consists of the kinase cascade component in the cytoplasm and the YAP/TAZ-TEAD transcription component in the nucleus. The pathway is regulated by numerous stimuli, including mechanical stress, GPCRs, cell polarity, and cell adhesion. When the Hippo pathway is “on,” the kinase cascade transduces the stimuli, ending with YAP/TAZ phosphorylation. Phosphorylated YAP/TAZ bind with 14–3-3 and undergo ubiquitin-proteasomal degradation. In the Hippo “off” condition, YAP/TAZ are activated in a dephosphorylated state and are translocated into the nucleus to modulate transcription. The possible targets of the Hippo pathway are: i) upstream regulators of YAP/TAZ, ii) YAP/TAZ nuclear translocation, iii) protein–protein interaction between YAP/TAZ and TEAD, iv) protein-DNA interaction between YAP/TAZ-TEAD and target DNA, and v) transcription and expression of the target genes. Candidate compounds shown in the diagram are ACT-333679, DHX, statins, MK-5108, verteporfin, and miR-15a. The GPCR ligands are ACT-333679, which is a partial agonist of IP receptor, and DHX, which is a full agonist of DRD1. The statins are HMG-CoA reductase inhibitors and MK-5108, which is a selective inhibitor for Aurora kinase A; they indirectly inhibit the nuclear translocation of YAP. Verteporfin blocks the protein–protein interaction of YAP/TAZ and TEAD, and MiR-15a decreases YAP expression

Automatic matches of the figure's words to Homo sapiens gene names (unchecked): MST1, LATS2, LATS1, SERPINE1, CDK6, LMNB1, ACTR2
